# ARL6IP6
Organism: Homo sapiens
Identifier: Q8N6S5
Protein name: ADP-ribosylation factor-like protein 6-interacting protein 6

Regulation collected from pathway and interaction resources:
- MYC (Myc proto-oncogene protein) activates ARL6IP6 [SPIKE; PMID 17093053]
- FOXP3 (Forkhead box protein P3) regulates transcription of ARL6IP6 [HTRIdb; PMID 20554955]
- Binding partners, no direction known: SLC10A1 [HuRI, IntAct; PMID 32296183]

Intercellular roles and location: intracellular, transmembrane